dhaR
Escherichia coli K-12 MG1655, RegulonDB 14.5

Location: 1251066-1252985, forward strand
Promoter sequences: the transcription start is the capital letter

Genes in order:
1. dhaR (b1201): DNA-binding transcriptional dual regulator DhaR

Transcription units:
- dhaR, from promoter dhaRp (sigma38), start -63 from dhaR, sequence tagcccaaattatgtttcatagtgaaacatatgctttaatgaatgttccatattgaaactTttacgtgtattaatacttaa; repressed by DhaR. Weak evidence, PMID 15616579.
